inosine-5'-phosphate biosynthesis II

Organism: Arabidopsis thaliana
Source: AraCyc 15.0

Reactions in order:
1. 5-amino-1-(5-phospho-β-D-ribosyl)imidazole + CO2 => 2 H+ + 5-amino-1-(5-phospho-D-ribosyl)imidazole-4-carboxylate (EC 4.1.1.21; AIRCARBOXY-RXN)
   enzyme: phosphoribosylaminoimidazole carboxylase, encoded by AT2G05140.1, AT2G37690.1; evidence: computational
2. ATP + 5-amino-1-(5-phospho-D-ribosyl)imidazole-4-carboxylate + L-aspartate => H+ + ADP + phosphate + 5'-phosphoribosyl-4-(N-succinocarboxamide)-5-aminoimidazole (EC 6.3.2.6; SAICARSYN-RXN)
   enzyme: phosphoribosylaminoimidazolesuccinocarboxamide synthase, encoded by AT3G21110.1; evidence: computational, experimental, PMID 8938402
3. 5'-phosphoribosyl-4-(N-succinocarboxamide)-5-aminoimidazole => fumarate + 5-amino-1-(5-phospho-D-ribosyl)imidazole-4-carboxamide (EC 4.3.2.2; AICARSYN-RXN)
   enzyme: adenylosuccinate lyase, encoded by AT1G36280.1, AT4G18440.1; evidence: computational
4. a 10-formyltetrahydrofolate + 5-amino-1-(5-phospho-D-ribosyl)imidazole-4-carboxamide => a tetrahydrofolate + 5-formamido-1-(5-phospho-D-ribosyl)-imidazole-4-carboxamide (EC 2.1.2.3; AICARTRANSFORM-RXN)
   enzyme: phosphoribosylaminoimidazolecarboxamide formyltransferase, encoded by AT2G35040.1; evidence: computational
5. 5-formamido-1-(5-phospho-D-ribosyl)-imidazole-4-carboxamide => IMP + H2O (EC 3.5.4.10; IMPCYCLOHYDROLASE-RXN)
   enzyme: IMP cyclohydrolase, encoded by AT2G35040.1; evidence: computational

Genes (6): AT2G05140, AT2G37690, PUR7, AT1G36280, AT4G18440, AT2G35040

Identifier: PWY-6124
Synonyms: IMP biosynthesis II
Pathway class: Inosine-5'-phosphate Biosynthesis
Linked pathways: 5-amino-1-(5-phospho-β-D-ribosyl)imidazole -> 5-Aminoimidazole Ribonucleotide Biosynthesis
Evidence: experimental
References: PMID 8938402

Summary:
De novo biosynthesis of purines starts with the synthesis of IMP, which can be converted to all other purines.

In E. coli, IMP is synthesized from 5-amino-1-(5-phospho-β-D-ribosyl)imidazole in 6 steps. In eukaryotes, the pathway consists of only 5 steps. The difference is in the first two steps, which are replaced in eukaryotes with a single reaction.

The 5 steps of this pathway are catalyzed in the yeast Saccharomyces cerevisiae by only 4 enzymes. The first 3 steps are catalyzed by the enzymes MONOMER-487, MONOMER-488, and ENZRXN-788, respectively.

The last two steps are catalyzed by a single multifunctional enzyme, CPLX-671. As a matter of fact, Saccharomyces cerevisiae possesses two indistinguishable isozymes, encoded by the G-460 and G-461 genes. While these enzymes are indistinguishable with respect to activity, cellular location and subunit structure, they do differ in expression levels, and Ade17 is the major isozyme, accounting for approximately 90% activity. [PMID 10877846, 9143321].

In archaea the last two steps do not require folate, suggesting that the archaeal enzyme is format-dependent, rather than folate-dependent [PMID 9150241].
